BECN1 (beclin 1)
Homo sapiens, PhosphoSitePlus regulatory sites

Protein type: Adaptor/scaffold; Autophagy; Membrane protein, peripheral
UniProt: Q14457

Modified sites with a known effect (22):
- S15 phosphorylation: NNSTMQVsFVCQRCS | function: intracellular localization | process: autophagy, induced | note: induces mitophagy | PMID 26118643; 35443161; 36719945
- S30 phosphorylation: QPLKLDTsFKILDRV | function: protein conformation; enzymatic activity, induced | process: carcinogenesis, induced; autophagy, induced; cell growth, induced | note: induces activity of the PIK3C3 complex | PMID 26118643; 28238651; 29313410
- T57 phosphorylation: AQAKPGEtQEEETNS | process: autophagy, induced | PMID 31260798
- S90 phosphorylation: IPPARMMsTESANSF | function: molecular association, regulation; ubiquitination | process: carcinogenesis, induced; carcinogenesis, inhibited; autophagy, induced; cell differentiation, induced; cell growth, inhibited; apoptosis, induced; signaling pathway regulation | protein binding: Bcl-2 (disrupted); SLC7A11 (induced); PIK3C3 (effect not reported) | PMID 23878393; 25693418; 26994142; 29079782; 30057310; 31220095; 31696776; 32187724; 34851698
- S93 phosphorylation: ARMMSTEsANSFTLI | function: molecular association, regulation; phosphorylation | process: carcinogenesis, inhibited; autophagy, induced; apoptosis, induced; signaling pathway regulation | protein binding: DNAJB12 (induced); Bcl-2 (disrupted); SLC7A11 (induced) | PMID 23878393; 24685158; 26834238; 30057310; 31220095; 31696776; 32187724; 34820368; 36192481; 36410674
- S96 phosphorylation: MSTESANsFTLIGEA | function: molecular association, regulation | process: carcinogenesis, inhibited; autophagy, induced; signaling pathway regulation | protein binding: DNAJB12 (induced); SLC7A11 (induced) | note: induces lipid peroxidation and ferroptosis; TM219-IGFBP3 signaling | PMID 24685158; 30057310; 31220095
- T108 phosphorylation: GEASDGGtMENLSRR | domain BH3 | function: molecular association, regulation; intracellular localization | process: apoptosis, induced; autophagy, inhibited | protein binding: Bcl-2 (induced); beclin 1 (induced); Bcl-xL (induced) | PMID 24141421
- K117 ubiquitylation: ENLSRRLkVTGDLFD | domain BH3 | process: autophagy, induced | PMID 20501938
- T119 phosphorylation: LSRRLKVtGDLFDIM | domain BH3 | function: activity, induced; molecular association, regulation | protein binding: Bcl-2 (disrupted); Bcl-xL (disrupted) | PMID 19180116; 19395874
- Y229 phosphorylation: LDQEEAQyQREYSEF | domain APG6_N | function: molecular association, regulation | process: cell differentiation, inhibited; carcinogenesis, induced; autophagy, inhibited | protein binding: Bcl-2 (induced); beclin 1 (induced); rubicon (induced); PIK3C3 (disrupted) | note: kinase active HER2 | PMID 24034250; 29610308
- Y233 phosphorylation: EAQYQREySEFKRQQ | domain APG6_N | function: molecular association, regulation | process: cell differentiation, inhibited; carcinogenesis, induced; autophagy, inhibited | protein binding: Bcl-2 (induced); ATG14 (disrupted); beclin 1 (induced); UVRAG (induced); rubicon (induced); PIK3C3 (disrupted) | note: kinase active HER2 | PMID 24034250; 27994061; 29610308
- S234 phosphorylation: AQYQREYsEFKRQQL | domain APG6_N | process: cell cycle regulation; carcinogenesis, induced; autophagy, inhibited | PMID 34077419
- K263 ubiquitylation: YAQTQLDkLKKTNVF | function: protein stabilization; molecular association, regulation | process: autophagy, inhibited | protein binding: beclin 1 (induced) | note: LATS1 induces inactive Beclin-1 dimerization and inhibition of autophagy | PMID 31848340
- S295 phosphorylation: FRLGRLPsVPVEWNE | domain APG6 | function: molecular association, regulation; intracellular localization; activity, inhibited | process: cell cycle regulation; carcinogenesis, induced; apoptosis, inhibited; autophagy, inhibited | protein binding: 14-3-3 beta (induced); K18 (induced); Vimentin (induced); PIK3C3 (induced) | note: Autophagy flux, inhibited | PMID 23112296; 34077419; 36271983
- Y333 phosphorylation: QRYRLVPyGNHSYLE | domain APG6 | function: activity, induced; molecular association, regulation | process: carcinogenesis, induced; autophagy, induced; cell growth, induced; apoptosis, inhibited | protein binding: rubicon (disrupted); Bcl-2 (disrupted); PIK3R4 (induced); PIK3C3 (induced) | PMID 34131122
- S337 phosphorylation: LVPYGNHsYLESLTD | domain APG6 | process: autophagy, induced | PMID 26118643
- Y352 phosphorylation: KSKELPLyCSGGLRF | domain APG6 | function: molecular association, regulation | process: cell differentiation, inhibited; carcinogenesis, induced; autophagy, inhibited | protein binding: Bcl-2 (induced); beclin 1 (induced); rubicon (induced); PIK3C3 (disrupted) | note: kinase active HER2 | PMID 24034250; 29610308
- T388 phosphorylation: EEVEKGEtRFCLPYR | domain APG6 | function: molecular association, regulation | process: autophagy, induced | protein binding: Bcl-2 (disrupted); PIK3C3 (induced); ATG14 (induced) | PMID 27304906
- K402 ubiquitylation: RMDVEKGkIEDTGGS | domain APG6 | function: protein degradation | process: autophagy, inhibited | note: caused by mutant polyQ proteins | PMID 28445460
- K430 acetylation: EQWTKALkFMLTNLK | domain APG6 | function: protein stabilization; molecular association, regulation; acetylation | process: carcinogenesis, inhibited; autophagy, induced; cell growth, induced; apoptosis, inhibited; autophagy, inhibited | protein binding: rubicon (induced) | PMID 26008601; 29088823; 38201552
- K437 ubiquitylation: KFMLTNLkWGLAWVS | domain APG6 | function: molecular association, regulation | process: autophagy, induced | protein binding: PIK3C3 (induced) | PMID 23974797
- K437 acetylation: KFMLTNLkWGLAWVS | domain APG6 | function: protein stabilization; molecular association, regulation; acetylation | process: carcinogenesis, inhibited; autophagy, induced; cell growth, induced; apoptosis, inhibited; autophagy, inhibited | protein binding: rubicon (induced) | PMID 26008601; 29088823; 38201552
